Reaction: 3-beta-hydroxysteroid dehydrogenase
KEGG reaction R07428

Equation:
Campest-4-en-3beta-ol + NAD+ <=> Campest-4-en-3-one + NADH + H+

Compounds:
* NAD+ (C00003, C21H28N7O14P2)
* NADH (C00004, C21H29N7O14P2)
* H+ (C00080, H)
* Campest-4-en-3beta-ol (C15784, C28H48O)
* Campest-4-en-3-one (C15785, C28H46O)

Substrate-product pairs:
* NAD+ / NADH (RC00001)
* Campest-4-en-3beta-ol / Campest-4-en-3-one (RC02077)

Pathways:
* Brassinosteroid biosynthesis (map00905)
* Metabolic pathways (map01100)
* Biosynthesis of secondary metabolites (map01110)

Comment:
* enzyme not yet characterized

References:
* Noguchi T et al. Arabidopsis det2 is defective in the conversion of (24R)-24-methylcholest-4-En-3-one to (24R)-24-methyl-5alpha-cholestan-3-one in brassinosteroid biosynthesis. Plant Physiol 120:833-40 (1999) PMID:10398719
